Complex: Actn2-Camk2a-Grin2b-Lrrc7 complex
Species: Rattus norvegicus
Database: CORUM
Synonyms: CaMKII-densin180-NR2B-(alpha)actinin-2 complex
Functions: calcium-mediated signaling
Cell line: brain
Purification: anti bait coimmunoprecipitation
Reference: PMID 16120608

Subunits (4):
- Grin2b (glutamate ionotropic receptor NMDA type subunit 2B): Glutamate receptor ionotropic, NMDA 2B
- Actn2 (actinin alpha 2): Actinin alpha 2
- Lrrc7 (leucine rich repeat containing 7): Leucine-rich repeat-containing protein 7
- Camk2a (calcium/calmodulin-dependent protein kinase II alpha): Calcium/calmodulin-dependent protein kinase type II subunit alpha
